MNXR203164: reaction in the MetaNetX namespace

Reaction: acetyl-CoA (MNXM1104266) + (1S)-1-hydroxy-luvungin A (MNXM1411704) = (1S)-1-acetoxy-luvungin A (MNXM1411705) + CoA (MNXM727276)
Mass and charge balanced.

The same reaction in each source database:
- Rhea 80323: (1S)-1-hydroxy-luvungin A + acetyl-CoA = (1S)-1-acetoxy-luvungin A + CoA
